Compound: 4-Hydroxyphenylacetylglutamic acid
KEGG compound C05595
Also called: p-Hydroxyphenylacetylglutamic acid; 4-Hydroxyphenylacetylglutamate; p-Hydroxyphenylacetylglutamate

[Properties]
- Formula: C13H15NO6
- Exact mass: 281.0899
- Mol weight: 281.26

[Reactions]
- L-Glutamate + 4-Hydroxyphenylacetyl-CoA <=> CoA + 4-Hydroxyphenylacetylglutamic acid (R04776, EC 2.3.1.14)

[Pathways]
- Tyrosine metabolism (map00350)

[Cross-references]
- PubChem: 7919
- ChEBI: 28036
- J-GLOBAL: J2.756.599I
